Organism: Chlamydophila psittaci (strain ATCC VR-125 / 6BC) (Chlamydia psittaci)

Sub-pathway: 3-deoxy-D-manno-octulosonate from D-ribulose 5-phosphate
Step 2 of 3: 2-dehydro-3-deoxyphosphooctonate aldolase, gene kdsA (CPSIT_0024), UniProt Q46225, EC 2.5.1.55
  D-arabinose 5-phosphate + phosphoenolpyruvate + H2O = 3-deoxy-alpha-D-manno-2-octulosonate-8-phosphate + phosphate [RHEA:14053]
  Location: Cytoplasm

Pathway: 3-deoxy-D-manno-octulosonate biosynthesis (carbohydrate biosynthesis) in Chlamydophila psittaci (strain ATCC VR-125 / 6BC) (Chlamydia psittaci).
